# Transferred to 2.5.1.56
EC 4.1.3.19
Class: Lyases > Carbon-carbon lyases > Oxo-acid-lyases

Comment:
Transferred entry: N-acetylneuraminate synthase. Now EC 2.5.1.56, N-acetylneuraminate synthase

History:
EC 4.1.3.19 created 1972, deleted 2002
